Eno4 (MGI:MGI:2441717)
Organism: Mus musculus
Type: Gene Ontology causal activity model

Annotated activities:
- Eno4 acts causally upstream of or within flagellated sperm motility [mutant phenotype: PMID 23446454]
- Eno4 acts causally upstream of or within cilium organization (occurs in sperm) [mutant phenotype: PMID 23446454]
- Eno4 acts causally upstream of or within glycolytic process (occurs in sperm) [mutant phenotype: PMID 23446454]
- Eno4 has phosphopyruvate hydratase activity; occurs in sperm [mutant phenotype: PMID 23446454]
- Eno4 has protein binding; input Eno1 [physical interaction: PMID 23446454]
- Eno4 has protein binding; input Akap4 [physical interaction: PMID 23446454]
Other statements:
- Eno4 (located in sperm principal piece (part of sperm)) [direct assay: PMID 23446454]